Organism: Lactococcus lactis subsp. lactis (strain IL1403) (Streptococcus lactis)

Sub-pathway: (S)-tetrahydrodipicolinate from L-aspartate
Step 3 of 4: 4-hydroxy-tetrahydrodipicolinate synthase, gene dapA (LL1620), UniProt Q9CF61, EC 4.3.3.7
  L-aspartate 4-semialdehyde + pyruvate = (2S,4S)-4-hydroxy-2,3,4,5-tetrahydrodipicolinate + H2O + H(+) [RHEA:34171]
  Location: Cytoplasm
  Function: Catalyzes the condensation of (S)-aspartate-beta-semialdehyde [(S)-ASA] and pyruvate to 4-hydroxy-tetrahydrodipicolinate (HTPA).
  Evidence for the pathway: by sequence model
Step 4 of 4: 4-hydroxy-tetrahydrodipicolinate reductase, gene dapB (LL1561), UniProt Q9CFC0, EC 1.17.1.8
  (S)-2,3,4,5-tetrahydrodipicolinate + NAD(+) + H2O = (2S,4S)-4-hydroxy-2,3,4,5-tetrahydrodipicolinate + NADH + H(+) [RHEA:35323]
  (S)-2,3,4,5-tetrahydrodipicolinate + NADP(+) + H2O = (2S,4S)-4-hydroxy-2,3,4,5-tetrahydrodipicolinate + NADPH + H(+) [RHEA:35331]
  Location: Cytoplasm
  Function: Catalyzes the conversion of 4-hydroxy-tetrahydrodipicolinate (HTPA) to tetrahydrodipicolinate.
  Evidence for the pathway: by sequence model

Sub-pathway: LL-2,6-diaminopimelate from (S)-tetrahydrodipicolinate (acetylase route)
Step 1 of 3: 2,3,4,5-tetrahydropyridine-2,6-dicarboxylate N-acetyltransferase, gene dapH (LL0281), UniProt Q9CIS5, EC 2.3.1.89
  (S)-2,3,4,5-tetrahydrodipicolinate + acetyl-CoA + H2O = L-2-acetamido-6-oxoheptanedioate + CoA [RHEA:13085]
  Evidence for the pathway: by sequence model
Step 3 of 3: N-acetyldiaminopimelate deacetylase, gene yciA (LL0282), UniProt Q9CIS4, EC 3.5.1.47
  N-acetyl-(2S,6S)-2,6-diaminopimelate + H2O = (2S,6S)-2,6-diaminopimelate + acetate [RHEA:20405]
  Function: Catalyzes the conversion of N-acetyl-diaminopimelate to diaminopimelate and acetate.
  Evidence for the pathway: by sequence model

Pathway: L-lysine biosynthesis via DAP pathway (amino-acid biosynthesis) in Lactococcus lactis subsp. lactis (strain IL1403) (Streptococcus lactis).
